Reactions and enzymes of one metabolic pathway
- maleylacetoacetate isomerase (EC 5.2.1.2) [Homo sapiens GSTZ1; Mus musculus Gstz1]; maleylpyruvate isomerase (EC 5.2.1.4): 3-Maleylpyruvate = 3-fumarylpyruvate
   note: natural substrates
   ids: KEGG R03868; MetaCyc MALEYLPYRUVATE-ISOMERASE-RXN; BRENDA BR213
- 2-oxopent-4-enoate hydratase (EC 4.2.1.80) [Escherichia coli K-12 mhpD]: (S)-4-hydroxy-2-oxopentanoate = (2Z)-2-hydroxypenta-2,4-dienoate + H2O
   note: natural substrates
   ids: MetaCyc 2-OXOPENT-4-ENOATE-HYDRATASE-RXN; BRENDA BR48326
- 3-phenylpropanoate dioxygenase (EC 1.14.12.19) [Escherichia coli K-12 hcaE, hcaF]: 3-phenylpropanoate + NADH + H+ + O2 = 3-(cis-5,6-dihydroxycyclohexa-1,3-dien-1-yl)propanoate + NAD+
   note: HcaA1 HcaA2 HcaC HcaD; natural substrates
   ids: KEGG R06782; MetaCyc HCAMULTI-RXN; BRENDA BR48602
- 3-phenylpropionic acid-CoA ligase (EC 6.2.1.B13); no enzyme assigned: 3-phenylpropanoate + CoA + ATP = 3-phenylpropionyl-CoA + AMP + diphosphate
   note: natural substrates
   ids: MetaCyc R241-RXN; BRENDA BR51545
- 3-(3-hydroxyphenyl)propanoate hydroxylase (EC 1.14.13.127) [Escherichia coli K-12 mhpA]: 3-(3-hydroxyphenyl)propanoate + NADH + H+ + O2 = 3-(2,3-dihydroxyphenyl)propanoate + H2O + NAD+
   note: natural substrates
   ids: KEGG R06786; MetaCyc MHPHYDROXY-RXN; BRENDA BR49599
-  (EC 1.3.1); 3-phenylpropionyl-CoA dehydrogenase (EC 1.3.99.B16): 3-phenylpropionyl-CoA + acceptor = cinnamoyl-CoA + reduced acceptor
   note: The reaction proceeds without added cofactor. The enzyme uses FAD.  |CITS: [10086844]|; natural substrates, generic
   ids: MetaCyc R242-RXN; BRENDA BR51544
- benzoyl-CoA 3-monooxygenase (EC 1.14.13.58): benzoyl-CoA + NADPH + H+ + O2 = 3-hydroxybenzoyl-CoA + NADP+ + H2O
   note: natural substrates
   ids: KEGG R02449; MetaCyc 1.14.13.58-RXN; BRENDA BR655
- 4-hydroxy-2-oxoheptanedioate aldolase (EC 4.1.2.52); 4-hydroxy-4-methyl-2-oxoglutarate aldolase (EC 4.1.3.17) [Saccharomyces cerevisiae S288C YER010C; Arabidopsis thaliana At3g02770, At5g16450, At5g56260]; 4-hydroxy-2-oxovalerate aldolase (EC 4.1.3.39) [Escherichia coli K-12 mhpE]; 4-hydroxy-2-oxohexanoate aldolase (EC 4.1.3.43): 4-hydroxy-2-oxovalerate = pyruvate + acetaldehyde
   note: natural substrates
   ids: KEGG R00750; SABIO-RK 1109; BRENDA BS378393
-  (EC 3.7.1); 3-fumarylpyruvate hydrolase (EC 3.7.1.20); acylpyruvate hydrolase (EC 3.7.1.5) [Homo sapiens FAHD1; Mus musculus Fahd1]; oxaloacetate decarboxylase (EC 4.1.1.112) [Homo sapiens FAHD1; Mus musculus Fahd1; Saccharomyces cerevisiae S288C YER010C; Escherichia coli K-12 eda; Arabidopsis thaliana At3g02770, At5g16450, At5g56260; Bacillus subtilis subsp. subtilis str. 168 yisK]: 3-fumarylpyruvate + H2O = fumarate + pyruvate
   note: natural substrates
   ids: KEGG R01085; MetaCyc RXN-10445,RXN-13372; BRENDA BR50325
- 3-(cis-5,6-dihydroxycyclohexa-1,3-dien-1-yl)propanoate dehydrogenase (EC 1.3.1.87) [Escherichia coli K-12 hcaB]: 3-(cis-5,6-dihydroxycyclohexa-1,3-dien-1-yl)propanoate + NAD+ = 3-(2,3-dihydroxyphenyl)propanoate + NADH + H+
   note: natural substrates
   ids: KEGG R06784; MetaCyc PHENPRODIOLDEHYDROG-RXN; BRENDA BR49569
- 3-carboxyethylcatechol 2,3-dioxygenase (EC 1.13.11.16) [Escherichia coli K-12 mhpB]: 3-(2,3-dihydroxyphenyl)propanoate + O2 = (2Z,4E)-2-hydroxy-6-oxonona-2,4-diene-1,9-dioate
   note: natural substrates
   ids: KEGG R04376; MetaCyc 1.13.11.16-RXN; SABIO-RK 4072; BRENDA BR37079
-  (EC 3.1.2); acyl-CoA hydrolase (EC 3.1.2.20) [Saccharomyces cerevisiae S288C ATF1; Escherichia coli K-12 tesB, yigI; Arabidopsis thaliana CNTE1, ACH2]; 4-hydroxybenzoyl-CoA thioesterase (EC 3.1.2.23): 3-hydroxybenzoyl-CoA + H2O = CoA + 3-hydroxybenzoate
   note: natural substrates
   ids: MetaCyc RXN0-7046; SABIO-RK 12737; BRENDA BS403728
- acetaldehyde dehydrogenase (acetylating) (EC 1.2.1.10) [Escherichia coli K-12 mhpF, adhE, eutE]; hexadecanal dehydrogenase (acylating) (EC 1.2.1.42); butanal dehydrogenase (EC 1.2.1.57); propanal dehydrogenase (CoA-propanoylating) (EC 1.2.1.87): acetaldehyde + CoA + NAD+ = acetyl-CoA + NADH + H+
   note: natural substrates
   ids: KEGG R00228; MetaCyc ACETALD-DEHYDROG-RXN; SABIO-RK 163; BRENDA BR36771
- 2-hydroxy-6-oxonona-2,4-dienedioate hydrolase (EC 3.7.1.14) [Escherichia coli K-12 mhpC]: (2Z,4E)-2-hydroxy-6-oxonona-2,4-diene-1,9-dioate + H2O = (2Z)-2-hydroxypenta-2,4-dienoate + succinate
   note: natural substrates
   ids: MetaCyc MHPCHYDROL-RXN; BRENDA BR49770
- 3-hydroxybenzoate 6-monooxygenase (EC 1.14.13.24): 3-hydroxybenzoate + NADPH + O2 = 2,5-dihydroxybenzoate + NADP+ + H2O
   note: natural substrates
   ids: SABIO-RK 12394; BRENDA BS386123
- gentisate 1,2-dioxygenase (EC 1.13.11.4); 5-aminosalicylate 1,2-dioxygenase (EC 1.13.11.86): 2,5-dihydroxybenzoate + O2 = maleylpyruvate
   note: natural substrates
   ids: KEGG R02656; MetaCyc GENTISATE-12-DIOXYGENASE-RXN; SABIO-RK 2552; BRENDA BR36757
Gene names in square brackets are Swiss-Prot proteins with that EC number.

Pathway: 3-phenylpropionate degradation (BRENDA pathway; reactions matched in BKMS-react)